# alvimopan
Type: chemical
Organism: Homo sapiens
Identifier: CHEBI:135686

Targets:
alvimopan (chemical) down-regulates the activity of OPRD1 by chemical inhibition. PMID 18313920
alvimopan (chemical) down-regulates the activity of OPRK1 by chemical inhibition. PMID 18313920
alvimopan (chemical) down-regulates the activity of OPRM1 by chemical inhibition. PMID 18313920